Pathway: L-proline biosynthesis
Organism: Prochlorococcus marinus (strain NATL2A)

Class: Amino-acid biosynthesis

Sub-pathway: L-glutamate 5-semialdehyde from L-glutamate
Step 1 of 2: Glutamate 5-kinase, gene proB (PMN2A_0196), UniProt Q46LE0, EC 2.7.2.11
  L-glutamate + ATP = L-glutamyl 5-phosphate + ADP [RHEA:14877]
  Location: Cytoplasm
  Function: Catalyzes the transfer of a phosphate group to glutamate to form L-glutamate 5-phosphate.
  Evidence for the pathway: by sequence model
Step 2 of 2: Gamma-glutamyl phosphate reductase, gene proA (PMN2A_0026), UniProt Q46LW0, EC 1.2.1.41
  L-glutamate 5-semialdehyde + phosphate + NADP(+) = L-glutamyl 5-phosphate + NADPH + H(+) [RHEA:19541]
  Location: Cytoplasm
  Evidence for the pathway: by sequence model
